Protein ubiquitination in Drosophila mojavensis (Fruit fly)

Class: Protein modification

Member: F-box/SPRY domain-containing protein 1, gene Fsn, UniProt B4KNC5
  Location: Synapse
  Function: Required in the presynaptic motoneuron to down-regulate the levels of wnd and restrain synaptic terminal growth at the neuromuscular junction (NMJ).
  Evidence for the pathway: by similarity
Member: Ubiquitin-conjugating enzyme E2 S, gene GI11085, UniProt B4L7V4, EC 2.3.2.23
  S-ubiquitinyl-[E1 ubiquitin-activating enzyme]-L-cysteine + [E2 ubiquitin-conjugating enzyme]-L-cysteine = [E1 ubiquitin-activating enzyme]-L-cysteine + S-ubiquitinyl-[E2 ubiquitin-conjugating enzyme]-L-cysteine.
  Function: Catalyzes the covalent attachment of ubiquitin to other proteins. Acts as an essential factor of the anaphase promoting complex/cyclosome (APC/C), a cell cycle-regulated ubiquitin ligase that controls progression through mitosis. Acts by specifically elongating polyubiquitin chains initiated by the E2 enzyme vih/UbcH10 on APC/C substrates, enhancing the degradation of APC/C substrates by the proteasome and promoting mitotic exit.
  Evidence for the pathway: by sequence model
Member: Kelch-like protein diablo, gene dbo, UniProt B4L0G9
  Function: Probable substrate-specific adapter of an E3 ubiquitin-protein ligase complex which mediates the ubiquitination and subsequent proteasomal degradation of target proteins. May have a role in synapse differentiation and growth (By similarity).
  Evidence for the pathway: by similarity
Member: Protein cereblon, gene ohgt, UniProt B4KCG1
  Location: Nucleus
  Function: Substrate recognition component of a DCX (DDB1-CUL4-X-box) E3 protein ligase complex that mediates the ubiquitination and subsequent proteasomal degradation of target proteins. Has an essential role in mediating growth by negatively regulating insulin signaling. It also has a role in maintaining presynaptic function in the neuromuscular junction synapses of third-instar larvae.
  Evidence for the pathway: by similarity
